NELL2: innate immunity interactions
Curated in InnateDB. Organism: Homo sapiens.

H2AFY interacts with NELL2 (physical association; NELL2 dna). chromatin immunoprecipitation assay, epithelial cell, breast adenocarcinoma cell line, PMID 24752897
PELP1 interacts with NELL2 (physical association; NELL2 dna). chromatin immunoprecipitation assay, epithelial cell, breast adenocarcinoma cell line, PMID 24752897
ZFP41 interacts with NELL2 (physical association). anti tag coimmunoprecipitation, epithelial cell, embryonic kidney cell line, PMID 26186194